MNXR108463: (S)-reticuline,[reduced NADPH---hemoprotein reductase]:oxygen 1,2-oxidoreductase

Reaction: (S)-reticuline + [Reduced NADPH---hemoprotein reductase] + O2 = 1,2-dehydroreticuline + [Oxidized NADPH---hemoprotein reductase] + 2 H2O
Not balanced or not checked.
Compounds:
- (S)-reticuline (MNXM1059; chebi:57873), C19H24NO4, charge 1, SMILES COC1=CC2=C(C=C1O)[C@H](CC1=CC(O)=C(OC)C=C1)[NH+](C)CC2
- [Reduced NADPH---hemoprotein reductase] (MNXM728239; keggC:C03024)
- O2 (MNXM735438; chebi:15379), O2, charge 0, SMILES O=O
- 1,2-dehydroreticuline (MNXM3351; chebi:18363), C19H22NO4, charge 1, SMILES COC1=CC2=C(C=C1O)C(CC1=CC(O)=C(OC)C=C1)=[N+](C)CC2
- [Oxidized NADPH---hemoprotein reductase] (MNXM729103; keggC:C03161)
- H2O (WATER; mnx:WATER), H2O, charge 0, SMILES [H]O[H]
EC numbers: 1.14.19.54 (1,2-dehydroreticuline synthase)

The same reaction in each source database:
- KEGG R03833 ((S)-reticuline,[reduced NADPH---hemoprotein reductase]:oxygen 1,2-oxidoreductase): (S)-Reticuline + [Reduced NADPH---hemoprotein reductase] + Oxygen <=> 1,2-Dehydroreticuline + [Oxidized NADPH---hemoprotein reductase] + 2 H2O
